# O-Antigen repeat unit biosynthesis
KEGG reference pathway map00542
Class: Metabolism > Glycan biosynthesis and metabolism

O-antigen is a repetitive glycan polymer synthesized as the most variable part in the lipopolysaccharide (LPS) biosynthesis (map00541). Structural diversity of O-antigen repeat units results from genetic diversity as summarized here for completely sequenced Escherichia coli genomes, many of which are for pathogenic strains.

Orthologs on the map
UDP-GlcNAc:undecaprenyl-phosphate/decaprenyl-phosphate GlcNAc-1-phosphate transferase (wecA, tagO, K02851) [EC 2.7.8.33, 2.7.8.35]: E. coli rfe
O-antigen biosynthesis alpha-1,2-mannosyltransferase (wbdA, mtfA, K12993) [EC 2.4.1.371, 2.4.1.-]
UDP-Gal:alpha-D-GlcNAc-diphosphoundecaprenol beta-1,3-galactosyltransferase (wbbD, K18788) [EC 2.4.1.303]
O55-antigen biosynthesis alpha-1,2-colitosyltransferase (wbgN, K20883) [EC 2.4.1.341]
O86/O127-antigen biosynthesis alpha-1,3-N-acetylgalactosaminyltransferase (wbnH, wbiN, K21365) [EC 2.4.1.306]
O86/O127-antigen biosynthesis beta-1,3-galactosyltransferase (wbnJ, wbiP, K21366) [EC 2.4.1.122, 2.4.1.-]
O86/O127-antigen biosynthesis alpha-1,2-fucosyltransferase (wbnK, wbiQ, K21367) [EC 2.4.1.308, 2.4.1.-]
O86-antigen biosynthesis alpha-1,3-galactosyltransferase (wbnI, K21368) [EC 2.4.1.309]
O55-antigen biosynthesis alpha-1,3-galactosyltransferase (wbgM, K21586)
O16-antigen biosynthesis beta-1,6-galactofuranosyltransferase (wbbI, K23072) [EC 2.4.1.-]: E. coli wbbI
O16-antigen biosynthesis glucosyltransferase (wbbK, K23073): E. coli wbbK
O18-antigen biosynthesis glucosyltransferase (wekV, K23101)
O18-antigen biosynthesis alpha-1,3-galactosyltransferase (wekW, K23102) [EC 2.4.1.-]
O18-antigen biosynthesis glycosyltransferase (wekU, K23103) [EC 2.4.1.-]
O111-antigen biosynthesis galactosyltransferase (wbdH, K23104)
O111-antigen biosynthesis colitosyltransferase (wbdL, K23105) [EC 2.4.1.-]
O157-antigen biosynthesis beta-1,3-glucosyltransferase (wbdN, K23130)
O157-antigen biosynthesis glycosyltransferase (wbdO, K23131)
O157-antigen biosynthesis glycosyltransferase (wbdP, K23132)
O26/O145-antigen biosynthesis N-acetyl-L-fucosamine transferase (wbuB, K23189)
O26-antigen biosynthesis rhamnosyltransferase (wbuA, K23190)
O145-antigen biosynthesis Neu5Ac transferase (wbuW, K23191)
O7-antigen biosynthesis N-acetylviosaminyltransferase (wbbA, K23197)
O7-antigen biosynthesis rhamnosyltransferase (wbbB, K23198)
O7-antigen biosynthesis mannosyltransferase (wbbC, K23199)
O17/O44/073/077/0106-antigen biosynthesis mannosyltransferase (wbaC, K23201)
O17/O44/073/077/0106-antigen biosynthesis mannosyltransferase (wbaD, K23202)
O55-antigen biosynthesis glycosyltransferase (wbgP, K23229)
O55-antigen biosynthesis beta-1,3-galactosyltransferase (wbgO, K23230)
O104-antigen biosynthesis alpha-2,3-NeuNAc transferase (wbwA, K23249)
O104-antigen biosynthesis alpha-1,4-galactosyltransferase (wbwB, K23250)
O104-antigen biosynthesis beta-1,3-galactosyltransferase (wbwC, K23251)
O111-antigen biosynthesis glucosyltransferase (wbdM, K24649)
O-antigen biosynthesis alpha-1,2-mannosyltransferase (wbdA, K24658) [EC 2.4.1.371, 2.4.1.-]
O18-antigen biosynthesis rhamnosyltransferase (wekT, K24906)

References
Riley JG et al. The wbbD gene of E. coli strain VW187 (O7:K1) encodes a UDP-Gal: GlcNAc{alpha}-pyrophosphate-R {beta}1,3-galactosyltransferase involved in the biosynthesis of O7-specific lipopolysaccharide. Glycobiology 15:605-13 (2005) doi:10.1093/glycob/cwi038
Marolda CL et al. Genetic organization of the O7-specific lipopolysaccharide biosynthesis cluster of Escherichia coli VW187 (O7:K1). Microbiology 145 ( Pt 9):2485-95 (1999) doi:10.1099/00221287-145-9-2485
Greenfield LK et al. Biosynthesis of the polymannose lipopolysaccharide O-antigens from Escherichia coli serotypes O8 and O9a requires a unique combination of single- and multiple-active site mannosyltransferases. J Biol Chem 287:35078-91 (2012) doi:10.1074/jbc.M112.401000
Wang W et al. A group of Escherichia coli and Salmonella enterica O antigens sharing a common backbone structure. Microbiology 153:2159-67 (2007) doi:10.1099/mic.0.2007/004192-0
Stevenson G et al. Structure of the O antigen of Escherichia coli K-12 and the sequence of its rfb gene cluster. J Bacteriol 176:4144-56 (1994) PMID:7517391
Reeves PR et al. Bacterial polysaccharide synthesis and gene nomenclature. Trends Microbiol 4:495-503 (1996) PMID:9004408
Jann B et al. The O18 antigens (lipopolysaccharides) of Escherichia coli. Structural characterization of the O18A, O18A1, O18B and O18B1-specific polysaccharides. Eur J Biochem 210:241-8 (1992) PMID:1280216
Jansson PE et al. Structure of the O-antigen polysaccharide from Escherichia coli O18ac: a revision using computer-assisted structural analysis with the program CASPER. Carbohydr Res 193:322-5 (1989) PMID:2482127
Li D et al. A multiplex PCR method to detect 14 Escherichia coli serogroups associated with urinary tract infections. J Microbiol Methods 82:71-7 (2010) doi:10.1016/j.mimet.2010.04.008
Manca MC et al. Structural studies of the Escherichia coli O26 O-antigen polysaccharide. Carbohydr Res 281:155-60 (1996) PMID:8839182
D'Souza JM et al. Sequence of the Escherichia coli O26 O antigen gene cluster and identification of O26 specific genes. Gene 297:123-7 (2002) doi:10.1016/S0378-1119(02)00876-4
Wang L et al. The O-antigen gene cluster of Escherichia coli O55:H7 and identification of a new UDP-GlcNAc C4 epimerase gene. J Bacteriol 184:2620-5 (2002) doi:10.1128/JB.184.10.2620-2625.2002
Liu XW et al. Characterization and synthetic application of a novel beta1,3-galactosyltransferase from Escherichia coli O55:H7. Bioorg Med Chem 17:4910-5 (2009) doi:10.1016/j.bmc.2009.06.005
Fitzgerald C et al. Multiplex, bead-based suspension array for molecular determination of common Salmonella serogroups. J Clin Microbiol 45:3323-34 (2007) doi:10.1128/JCM.00025-07
Liu B et al. Structural diversity in Salmonella O antigens and its genetic basis. FEMS Microbiol Rev 38:56-89 (2014) doi:10.1111/1574-6976.12034
Gamian A et al. The structure of the sialic acid-containing Escherichia coli O104 O-specific polysaccharide and its linkage to the core region in lipopolysaccharide. Carbohydr Res 236:195-208 (1992) PMID:1291048
Wang L et al. Sequence of the E. coli O104 antigen gene cluster and identification of O104 specific genes. Gene 270:231-6 (2001) doi:10.1016/S0378-1119(01)00471-1
Wang S et al. Characterization of two UDP-Gal:GalNAc-diphosphate-lipid beta1,3-galactosyltransferases WbwC from Escherichia coli serotypes O104 and O5. J Bacteriol 196:3122-33 (2014) doi:10.1128/JB.01698-14
Czuchry D et al. Identification and Biochemical Characterization of the Novel alpha2,3-Sialyltransferase WbwA from Pathogenic Escherichia coli Serotype O104. J Bacteriol 197:3760-8 (2015) doi:10.1128/JB.00521-15
Czuchry D et al. Identification and biochemical characterization of WbwB, a novel UDP-Gal: Neu5Ac-R alpha1,4-galactosyltransferase from the intestinal pathogen Escherichia  coli serotype O104. Glycoconj J 35:65-76 (2018) doi:10.1007/s10719-017-9799-y
Stevenson G et al. Determination of glycosyltransferase specificities for the Escherichia coli O111 O antigen by a generic approach. Appl Environ Microbiol 74:1294-8 (2008) doi:10.1128/AEM.02660-07
Wang L et al. Sequencing of Escherichia coli O111 O-antigen gene cluster and identification of O111-specific genes. J Clin Microbiol 36:3182-7 (1998) PMID:9774562
Feng L et al. Structural and genetic characterization of enterohemorrhagic Escherichia coli O145 O antigen and development of an O145 serogroup-specific PCR assay. J Bacteriol 187:758-64 (2005) doi:10.1128/JB.187.2.758-764.2005
Gao Y et al. Biochemical characterization of WbdN, a beta1,3-glucosyltransferase involved in O-antigen synthesis in enterohemorrhagic Escherichia coli O157. Glycobiology 22:1092-102 (2012) doi:10.1093/glycob/cws081
Wang L and Reeves PR. Organization of Escherichia coli O157 O antigen gene cluster and identification of its specific genes. Infect Immun 66:3545-51 (1998) PMID:9673232
Hong Y et al. Progress in Our Understanding of Wzx Flippase for Translocation of Bacterial Membrane Lipid-Linked Oligosaccharide. J Bacteriol 200:e00154-17 (2018) doi:10.1128/JB.00154-17
Liu B et al. Structure and genetics of Escherichia coli O antigens. FEMS Microbiol Rev fuz028 (2019) doi:10.1093/femsre/fuz028
PubMed ids linked to this entry: 10517601, 11404020, 11976290, 12384293, 1280216, 1291048, 15625181, 15629947, 17600060, 17634307, 18156323, 19560364, 20434495, 22556057, 22875852, 23848592, 2482127, 24957618, 26391208, 28696276, 29063990, 7517391, 9673232, 9774562, 8839182, 9004408, 31778182
